Porphyrin and chlorophyll metabolism; rn01100 Metabolic pathways; rn01110 Biosynthesis of secondary metabolites in Acinetobacter baumannii ATCC 19606 = CIP 70.34 = JCM 6841
Subsystem of Curated model of A. baumannii ATCC 19606 (BioModels MODEL2406250008), a genome-scale metabolic model of Acinetobacter baumannii ATCC 19606 = CIP 70.34 = JCM 6841. It holds 10 reactions and 9 genes.

1. protoheme ferro-lyase (protoporphyrin-forming) (R00310), EC 4.99.1.1
   Protoporphyrin + Fe2+ → Heme + 2 H+  (cytoplasm)
   Genes: PROKKA_00748

2. (S)-4-Amino-5-oxopentanoate 4,5-aminomutase (R02272), EC 5.4.3.8
   (S)-4-Amino-5-oxopentanoate → 5-Aminolevulinate  (cytoplasm)
   Genes: PROKKA_02106

3. 5-Aminolevulinate hydro-lyase (adding 5-aminolevulinate and cyclizing (R00036), EC 4.2.1.24
   2 5-Aminolevulinate → Porphobilinogen + 2 H2O  (cytoplasm)
   Genes: PROKKA_00133 or PROKKA_01952

4. Porphobilinogen ammonia-lyase (polymerizing) (R00084), EC 2.5.1.61
   4 Porphobilinogen + H2O → Hydroxymethylbilane + 4 Ammonia  (cytoplasm)
   Genes: PROKKA_00863

5. Hydroxymethylbilane hydro-lyase(cyclizing) (R03165), EC 4.2.1.75
   Hydroxymethylbilane → Uroporphyrinogen III + H2O  (cytoplasm)
   Genes: PROKKA_00862

6. S-adenosyl-L-methionine:uroporphyrin-III C-methyltransferase (R03194), EC 2.1.1.107
   2 S-Adenosyl-L-methionine + Uroporphyrinogen III → 2 S-Adenosyl-L-homocysteine + Precorrin 2  (cytoplasm)
   Genes: PROKKA_01866

7. S-Adenosyl-L-methionine:uroporphyrin-III C-methyltransferase (R03947), EC 1.3.1.76
   Precorrin 2 + NAD+ → NADH + Sirohydrochlorin + H+  (cytoplasm)
   Genes: PROKKA_01866

8. S-Adenosyl-L-methionine:uroporphyrin-III C-methyltransferase (R02864), EC 4.99.1.4
   Sirohydrochlorin + Fe2+ → Siroheme + 2 H+  (cytoplasm)
   Genes: PROKKA_01866

9. Uroporphyrinogen-III carboxy-lyase (R03197), EC 4.1.1.37
   Uroporphyrinogen III → 4 CO2 + Coproporphyrinogen III  (cytoplasm)
   Genes: PROKKA_02181

10. Coproporphyrinogen:oxygen oxidoreductase(decarboxylating) (R03220), EC 1.3.3.3
   Coproporphyrinogen III + Oxygen → Protoporphyrinogen IX + 2 CO2  (cytoplasm)
   Genes: PROKKA_01534

Genes: PROKKA_00133, PROKKA_01952, PROKKA_00863, PROKKA_00748, PROKKA_02106, PROKKA_01866, PROKKA_00862, PROKKA_02181, PROKKA_01534